MNXR182894: CDPethanolamine:1,2-diacylglycerol ethanolaminephosphotransferase

Reaction: CMP + phosphatidylethanolamine + H(+) = CDP-ethanolamine + 1,2-Diacyl-sn-glycerol
Mass and charge balanced.

The same reaction in each source database:
- ModelSEED rxn39322 (CDPethanolamine:1,2-diacylglycerol ethanolaminephosphotransferase): CDPethanolamine + 1,2-Diacyl-sn-glycerol = CMP + H+ + Phosphatidylethanolamine
